Organism: Homo sapiens
EC: 2.4.1.17

Reactions catalysed:
Acetaminophen + Uridine diphosphate glucuronic acid => Acetaminophen glucuronide + Uridine 5'-diphosphate
Hydroxyphenytoin + Uridine diphosphate glucuronic acid => 4-Hydroxyphenytoin glucuronide + Uridine 5'-diphosphate
Valproic acid + Uridine diphosphate glucuronic acid => Valproic acid glucuronide + Uridine 5'-diphosphate

Function:
UDPGT is of major importance in the conjugation and subsequent elimination of potentially toxic xenobiotics and endogenous compounds. This isoform has specificity for phenols.

Enzyme or complex: UDP-glucuronosyltransferase 1-6 (UGT1A6, UniProt P19224)